# IL1RAPL2
Organism: Homo sapiens
Identifier: Q9NP60
Protein name: X-linked interleukin-1 receptor accessory protein-like 2

Regulation collected from pathway and interaction resources:
1. IL1F10 (Interleukin-1 family member 10) acts on IL1RAPL2 [ICELLNET; PMID 22315422, 31387327]
2. ADAM20 (Disintegrin and metalloproteinase domain-containing protein 20) acts on IL1RAPL2 [Cellinker; PMID 32589946]
3. APOO (MICOS complex subunit MIC26) acts on IL1RAPL2 [Cellinker; PMID 32589946]
4. PTPRD (Receptor-type tyrosine-protein phosphatase delta) acts on IL1RAPL2 [Cellinker, Wojtowicz2020; PMID 32822567]
5. PTPRS (Receptor-type tyrosine-protein phosphatase S) acts on IL1RAPL2 [Cellinker, Wojtowicz2020; PMID 32822567]
6. AR (Androgen receptor) regulates transcription of IL1RAPL2 [HTRIdb; PMID 20610535]

Intercellular roles and location: adhesion, cell adhesion, cell surface, extracellular, ligand, plasma membrane, plasma membrane transmembrane, receptor, transmembrane, transmembrane predicted